RXT2 (SGD:S000000299)
Organism: Saccharomyces cerevisiae S288C
Type: Gene Ontology causal activity model

Annotated activities:
- RXT2 acts in negative regulation of silent mating-type cassette heterochromatin formation [PMID 16286008]
- RXT2 acts in negative regulation of rDNA heterochromatin formation [PMID 16286008]
- RXT2 acts in invasive growth in response to glucose limitation [PMID 10628851]
- RXT2 acts in negative regulation of transcription by RNA polymerase II [PMID 16275642]
- RXT2 acts in positive regulation of invasive growth in response to glucose limitation [PMID 18202364]
- RXT2 acts in conjugation with cellular fusion [PMID 10628851]
Other statements:
- RXT2 (contributes to histone deacetylase activity) [PMID 16275642]
- RXT2 (located in cytosol) [PMID 22932476]
- RXT2 (located in nucleus) [PMID 22932476]
- RXT2 (part of Rpd3L complex) [PMID 16286008]
- RXT2 (part of Rpd3L-Expanded complex) [PMID 19040720]